tnnc2 (ZFIN:ZDB-GENE-000322-2)
GO-CAM causal activity model. Organism: Danio rerio.

Annotated activities:
- tnnc2.2 acts causally upstream of or within response to activity [PMID 16966387]